GMP biosynthesis in Methanococcus maripaludis (strain C6 / ATCC BAA-1332)

Class: Purine metabolism

Sub-pathway: GMP from XMP (L-Gln route)
Step 1 of 1: GMP synthase [glutamine-hydrolyzing] subunit A, gene guaAA (MmarC6_1228), UniProt A9A9L8, EC 6.3.5.2
  XMP + L-glutamine + ATP + H2O = GMP + L-glutamate + AMP + diphosphate + 2 H(+) [RHEA:11680]
  Evidence for the pathway: by sequence model
